Organism: Homo sapiens

Regulation collected from pathway and interaction resources:
1. IGSF10 (Immunoglobulin superfamily member 10) acts on [this gene product] [Cellinker, Wojtowicz2020; PMID 32822567]
2. PCDHB3 (Protocadherin beta-3) acts on [this gene product] [Cellinker; PMID 32589946]
3. VSIR (V-type immunoglobulin domain-containing suppressor of T-cell activation) activates [this gene product] [CellChatDB, Cellinker, KEGG; PMID 32589946]
4. hsa-miR-125a targets the mRNA of [this gene product] [miRTarBase; PMID 37370798]

Intercellular roles and location: adhesion, cell adhesion, cell surface, cell surface ligand, ligand, plasma membrane, plasma membrane transmembrane, transmembrane, transmembrane predicted

Target: IGSF11
Identifier: Q5DX21
Protein name: Immunoglobulin superfamily member 11